A compound

## Properties
* Formula: C15H15N3O. C3H6O3
* Exact mass: 343.1532
* Mol weight: 343.377

## Classification
* Risk category of Japanese OTC drugs > Second-class OTC drugs > Inorganic and organic chemicals > Acrinol hydrate
* Animal drugs in Japan > 95  Agents for external use > 951  Antimicrobials for dermatologic use > 9519  Other antimicrobials for dermatologic use
* Animal drugs in Japan > 95  Agents for external use > 954  Anti-dermoinfectives > 9549  Other anti-dermoinfectives

The compound described above: Acrinol
KEGG compound C12677
Also called: Ethacridine lactate

## Cross-references
* CAS: 1837-57-6
* PubChem: 583067
* ChEBI: 31172
* NIKKAJI: J237.300I
